4-hydroxymidazolam
Mus musculus, Comparative Toxicogenomics Database, MeSH C042940

Effects on cell and tissue processes:
- [Dexamethasone results in increased xenobiotic metabolic process] which results in increased chemical synthesis of 4-hydroxymidazolam, in Intestines, Microsomes (PMID 12695342)
- [Ketoconazole results in decreased xenobiotic metabolic process] which results in decreased chemical synthesis of 4-hydroxymidazolam, in Intestines, Microsomes (PMID 12695342)
- [Rifampin results in decreased xenobiotic metabolic process] which results in decreased chemical synthesis of 4-hydroxymidazolam, in Intestines, Microsomes (PMID 12695342)
- [Troleandomycin results in decreased xenobiotic metabolic process] which results in decreased chemical synthesis of 4-hydroxymidazolam, in Intestines, Microsomes (PMID 12695342)
